Pathway figure: Signaling pathway regulating the initiation of autophagy and the formation of autophagosomes
Paper: Minireview: Autophagy in Pancreatic β-Cells and Its Implication in Diabetes. Hirotaka Watada, et al. Mol Endocrinol. 2015 Mar;29(3):338-348. PMC5414755, Figure 1
Text mining of the figure suggests these Homo sapiens genes: ATG12, ATG13, ATG101, AMBRA1, ATG16L1

Caption: Macroautophagy consists of distinct stages: phagophore formation, vesicle elongation and completion, and fusion of the double-membrane autophagosome with the lysosome to form an autolysosome. The ULK1 complex and Vps34 complex are key regulators for the initiation of autophagy. The ULK1 complex is composed of ULK1, Atg13, Atg101, and FIP200. Under normal conditions, mTORC1 interacts with the ULK1 complex and inactivates it. In the presence of autophagy inducers, mTORC1 dissociates from the complex. This results in increased ULK1 kinase activity and the phosphorylation of Atg13 and FIP200. The Vps34 complex is composed of Vps34, Beclin-1, Vps15, Atg14L, and Ambra1. Phosphatidylinositol 3-phosphate, the product of ULK1, recruits the double FYVE domain-containing protein 1 (DFCP1) and WD-repeated protein interacting with phosphoinositides (WIPI) family proteins. Wortmannin and 3-methyladenine inhibit ULK1. ULK1 phosphorylates Beclin-1 at Ser14 and enhances PI(3)K activity of the Vps34 complex. This phosphorylation is essential for the full induction of autophagy. In addition, AMP-activated protein kinase (AMPK) phosphorylates Beclin-1 and activates Vps34 lipid kinase. On the other hand, Akt phosphorylates Beclin-1 and suppresses its kinase activity. Vesicle elongation and the formation of double-membrane vesicles are mediated by 2 ubiquitin-like conjugation systems involving ATG proteins. The first system is the ATG12-ATG5 conjugation reaction. The ATG12-ATG5 conjugates form a multimeric complex with ATG16L1 through ATG7 and ATG10. The second system is the conjugation reaction of LC3, the mammalian homologue of ATG8. LC3-I is generated from pro-LC3 by the Atg4 protease. Then, through ATG7, ATG3, and the ATG12-ATG5-ATG16L complex, LC3 conjugates to the phospholipid phosphatidylethanolamine to form LC3-II. During the formation of the autophagosome from the preautophagosome, ATG12-ATG5 complexes are released from the membranes, and LC3-II localizes on them.
